MNXR168323: 23S rRNA (adenine(2503)-C(2))-methyltransferase

Reaction: 2 oxidized [2Fe-2S]-[ferredoxin] (MNXM1089881) + 2-methyladenosine(37) in tRNA (MNXM1090143) + S-adenosyl-L-homocysteine (MNXM1102167) + 5'-deoxyadenosine (MNXM1103313) + L-methionine (MNXM738804) = 2 reduced [2Fe-2S]-[ferredoxin] (MNXM1089882) + adenosine(37) in tRNA (MNXM1089942) + 2 S-adenosyl-L-methionine (MNXM1363767)
Not balanced or not checked.
Compounds:
- oxidized [2Fe-2S]-[ferredoxin] (MNXM1089881; rheaG:10000)
- 2-methyladenosine(37) in tRNA (MNXM1090143; rheaG:10485)
- S-adenosyl-L-homocysteine (MNXM1102167; chebi:57856), C14H20N6O5S, charge 0, SMILES NC1=NC=NC2=C1N=CN2[C@@H]1O[C@H](CSCC[C@H]([NH3+])C(=O)[O-])[C@@H](O)[C@H]1O
- 5'-deoxyadenosine (MNXM1103313; chebi:17319), C10H13N5O3, charge 0, SMILES C[C@H]1O[C@@H](N2C=NC3=C2N=CN=C3N)[C@H](O)[C@@H]1O
- L-methionine (MNXM738804; chebi:57844), C5H11NO2S, charge 0, SMILES CSCC[C@H]([NH3+])C(=O)[O-]
- reduced [2Fe-2S]-[ferredoxin] (MNXM1089882; rheaG:10001)
- adenosine(37) in tRNA (MNXM1089942; rheaG:10162)
- S-adenosyl-L-methionine (MNXM1363767; chebi:59789), C15H23N6O5S, charge 1, SMILES C[S+](CC[C@H]([NH3+])C(=O)[O-])C[C@H]1O[C@@H](N2C=NC3=C2N=CN=C3N)[C@H](O)[C@@H]1O
EC numbers: 2.1.1.192 (23S rRNA (adenine(2503)-C(2))-methyltransferase)

The same reaction in each source database:
- Rhea 43332: adenosine(37) in tRNA + 2 reduced [2Fe-2S]-[ferredoxin] + 2 S-adenosyl-L-methionine = 2-methyladenosine(37) in tRNA + 5'-deoxyadenosine + L-methionine + 2 oxidized [2Fe-2S]-[ferredoxin] + S-adenosyl-L-homocysteine
